YNCN0011W (SGD:S000006686)
GO-CAM causal activity model. Organism: Saccharomyces cerevisiae S288C.

Annotated activities:
- YNCN0011W acts in translational elongation [curator inference: PMID 9023104]
- YNCN0011W has triplet codon-amino acid adaptor activity [match to sequence model: PMID 9023104]
Other statements:
- YNCN0011W (located in cytosol) [curator inference: PMID 9023104]